Relations of Homo sapiens TYMP in HumanCyc, through Pathway Commons
Pathway Commons derived these pairs by rule from the database's reactions. Any PMIDs belong to those reactions, and may not test the pair.

TYMP catalyses a step that precedes the step catalysed by DPYD [PMID 718961, 1512248, 1590793, 7028324, 7284378, 8221682 and 2 more]; PGM2 [PMID 1590793, 7284378, 17804405]; PUS3 [PMID 7284378]; PUS7 [PMID 7284378]; TRUB1 [PMID 7284378].